Pathway figure: Aliphatic and Indolic GS Biosynthetic Pathway in A
Paper: Arabidopsis Basic Helix-Loop-Helix Transcription Factors MYC2, MYC3, and MYC4 Regulate Glucosinolate Biosynthesis, Insect Performance, and Feeding Behavior. Fabian Schweizer, et al. Plant Cell. 2013 Aug;25(8):3117-3132. PMC3784603, F1
Text mining of the figure suggests these Homo sapiens genes: BAK1, GAS1, EEF1B2P2, BHLHE22, F2, MAML1, MAML3, MAML2, CRTC1, SNORD20, ABCC8, C1QA, C1QB, C1QC, C1R, C1S, ENOX2, KLK3, SH2B2, RPS18, REG3A, ASAP2, MRPS30, PAPOLA, PDAP1, TUSC2, ASAP1

Caption: Aliphatic and Indolic GS Biosynthetic Pathway in A. thaliana.The biosynthesis of Met-derived aliphatic and Trp-derived indolic GSs is depicted. A. thaliana genes involved in distinct and common steps are indicated as well as genes involved in primary sulfate assimilation. MYB TFs known to regulate the expression of aliphatic- or indole- genes are indicated in blue. Genes in red were differentially expressed between and myc234 plants (this study). The figure is adapted from and .
